EC 1.14.19.30: acyl-lipid (8-3)-desaturase

Reaction catalysed:
- an (8Z,11Z,14Z)-icosatrienoyl-containing glycerolipid + 2 Fe(II)-[cytochrome b5] + O2 + 2 H(+) = (5Z,8Z,11Z,14Z)-eicosatetraenoyl-containing glycerolipid + 2 Fe(III)-[cytochrome b5] + 2 H2O
- an (8Z,11Z,14Z,17Z)-eicosatetraenoyl-containing glycerolipid + 2 Fe(II)-[cytochrome b5] + O2 + 2 H(+) = a (5Z,8Z,11Z,14Z,17Z)-eicosapentaenoyl-containing glycerolipid + 2 Fe(III)-[cytochrome b5] + 2 H2O
Other names: acyl-lipid 5-desaturase; Delta(5)-fatty-acid desaturase
Comments:
- The enzyme, which has been characterized from multiple organisms including the moss Physcomitrella patens, the marine microalga Rebecca salina, and the filamentous fungus Mortierella alpina, introduces a cis double bond at the 5-position in 20-carbon polyunsaturated fatty acids incorporated in a glycerolipid that contain a Delta(8) double bond.
- The enzyme contains a cytochrome b5 domain that acts as the direct electron donor to the active site of the desaturase, and does not require an external cytochrome.
Class: Oxidoreductases (EC 1.-.-.-) > Acting on paired donors, with incorporation or reduction of molecular oxygen. The oxygen incorporated need not be derived from O2 (EC 1.14.-.-) > With oxidation of a pair of donors resulting in the reduction of molecular oxygen to two molecules of water (EC 1.14.19.-)
Rhea reactions: an (8Z,11Z,14Z)-icosatrienoyl-containing glycerolipid + 2 Fe(II)-[cytochrome b5] + O2 + 2 H(+) = (5Z,8Z,11Z,14Z)-eicosatetraenoyl-containing glycerolipid + 2 Fe(III)-[cytochrome b5] + 2 H2O (RHEA:46260); an (8Z,11Z,14Z,17Z)-eicosatetraenoyl-containing glycerolipid + 2 Fe(II)-[cytochrome b5] + O2 + 2 H(+) = a (5Z,8Z,11Z,14Z,17Z)-eicosapentaenoyl-containing glycerolipid + 2 Fe(III)-[cytochrome b5] + 2 H2O (RHEA:46264)
Cofactors recorded on its proteins: Fe(2+) (5)

Swiss-Prot proteins (5 in 5 organisms):
- Dictyostelium discoideum (Social amoeba): fadB (O96099)
- Mortierella alpina (Oleaginous fungus) (Mortierella renispora): DES1 (O74212)
- Physcomitrium patens (Spreading-leaved earth moss) (Physcomitrella patens): DES5 (A9SIZ6)
- Rebecca salina (Marine microalga) (Pavlova salina): D5Des (A4KDP0)
- Thraustochytrium sp: Fad5 (Q8S3C1)
